MNXR206707: reaction in the MetaNetX namespace

Reaction: 12,13-Epoxy-9-hydroxy-10-octadecenoate (MNXM1369119) = octanoyloxidanyl (MNXM1372695) + trans-4,5-epoxy-2(E)-decenal (MNXM87579)
Not balanced or not checked.
Compounds:
- 12,13-Epoxy-9-hydroxy-10-octadecenoate (MNXM1369119; chebi:34148), C18H32O4, charge 0, SMILES CCCCC[C@@H]1O[C@@H]1/C=C/[C@@H](O)CCCCCCCC(=O)O
- octanoyloxidanyl (MNXM1372695; chebi:192808), C8H15O2, charge 0, SMILES CCCCCCCC([O])=O
- trans-4,5-epoxy-2(E)-decenal (MNXM87579; hmdb:HMDB0013105), C10H16O2, charge 0, SMILES CCCCCC1OC1/C=C/C=O

The same reaction in each source database:
- VMH RE3408C: h + 12,13-epoxy-9-alkoxy-10E-octadecenoate => trans-4,5-epoxy-2(E)-decenal + octanoate radical
